Inflammation, Liver leads to Increase, Steatohepatitis
Key event relationship 3793, AOP-Wiki
Upstream event: Inflammation, Liver
Downstream event: Increase, Steatohepatitis

Part of:
- Intestinal FXR inhibition leading to steatohepatitis via gut‑liver axis dysregulation (AOP 642)